# Calcium lactate (USP)
KEGG drug D00936
Also called: Prequist powder (TN)

## Properties
- Formula: (C3H5O3)2. Ca. xH2O

## Efficacy
- Antihypocalcemia, Supplement (calcium)

## Class
- Gastrointestinal agent
- DG01980  Calcium

## Classification
- Anatomical Therapeutic Chemical (ATC) classification > A ALIMENTARY TRACT AND METABOLISM > A12 MINERAL SUPPLEMENTS > A12A CALCIUM > A12AA Calcium > A12AA05 Calcium lactate
- Classification of Japanese OTC drugs > Nourishing tonics and health supplements > 44 Calcium based drugs
- Risk category of Japanese OTC drugs > Third-class OTC drugs > Inorganic and organic chemicals > Calcium lactate
- Drug groups > Gastrointestinal agent > DG01980  Calcium > DG00136  Calcium lactate

## Comment
- x=5
- ATC code: A12AA05
- Chemical structure group: DG00136
- Product (DG00136): D02254<JP>

## Cross-references
- CAS: 41372-22-9
- PubChem: 7847999
- LigandBox: D00936
- J-GLOBAL: J244.492E
